Enzymatic Late‐Stage Modifications: Better Late Than Never
Enzymatic Late‐Stage Modifications: Better Late Than Never. Elvira Romero, et al. Angew Chem Int Ed Engl. 2021 Jul 26;60(31):16824-16855. PMC8359417, SF6

Fe/αKG‐catalysed hydroxylation and epoxidation reactions within the biosynthetic pathway of emeridone F (39) from andiconin (38) and their predicted involvement within the pathway of the spiro‐meroterpenoids, spiroaspertrione (40).
